MNXR172745: D-amino-acid oxidase

Reaction: D-histidine + O2 + H2O = NH4(+) + H2O2 + 1H-Imidazol-4-yl(oxo)acetic acid
Not balanced or not checked.
Compounds:
- D-histidine (MNXM1108519; chebi:142967), C6H9N3O2, charge 0, SMILES [NH3+][C@H](CC1=CNC=N1)C(=O)[O-]
- O2 (MNXM735438; chebi:15379), O2, charge 0, SMILES O=O
- H2O (WATER; mnx:WATER), H2O, charge 0, SMILES [H]O[H]
- NH4(+) (MNXM729302; chebi:28938), H4N, charge 1, SMILES [H][N+]([H])([H])[H]
- H2O2 (MNXM732620; chebi:16240), H2O2, charge 0, SMILES [H]OO[H]
- 1H-Imidazol-4-yl(oxo)acetic acid (MNXM819750; sabiorkM:30957), C5H4N2O3, charge 0, SMILES O=C(O)C(=O)C1=CN=CN1
EC numbers: 1.4.3.3 (D-amino-acid oxidase)

The same reaction in each source database:
- SABIO-RK 14941: H2O + O2 + D-Histidine = NH3 + H2O2 + 1H-Imidazol-4-yl(oxo)acetic acid
